Coenzyme A biosynthesis in Latilactobacillus sakei subsp. sakei (strain 23K) (Lactobacillus sakei subsp. sakei)

Class: Cofactor biosynthesis

Sub-pathway: CoA from (R)-pantothenate
Step 1 of 5: Pantothenate kinase, gene coaA (LCA_0138), UniProt Q38ZE2, EC 2.7.1.33
  (R)-pantothenate + ATP = (R)-4'-phosphopantothenate + ADP + H(+) [RHEA:16373]
  Location: Cytoplasm
  Evidence for the pathway: by sequence model
Step 4 of 5: Phosphopantetheine adenylyltransferase, gene coaD (LCA_1073), UniProt Q38WQ7, EC 2.7.7.3
  (R)-4'-phosphopantetheine + ATP + H(+) = 3'-dephospho-CoA + diphosphate [RHEA:19801]
  Cofactors: Mg(2+)
  Location: Cytoplasm
  Function: Reversibly transfers an adenylyl group from ATP to 4'-phosphopantetheine, yielding dephospho-CoA (dPCoA) and pyrophosphate.
  Evidence for the pathway: by sequence model
Step 5 of 5: Dephospho-CoA kinase, gene coaE (LCA_1404), UniProt Q38VS6, EC 2.7.1.24
  3'-dephospho-CoA + ATP = ADP + CoA + H(+) [RHEA:18245]
  Location: Cytoplasm
  Function: Catalyzes the phosphorylation of the 3'-hydroxyl group of dephosphocoenzyme A to form coenzyme A.
  Evidence for the pathway: by sequence model
